EC 4.4.1 (BRENDA)
KEGG pathways: Biosynthesis of secondary metabolites; Glucosinolate biosynthesis; Tryptophan metabolism
MetaCyc pathways: alliin metabolism; ergosterol biosynthesis II; gliotoxin biosynthesis; glucosinolate biosynthesis from homomethionine; glucosinolate biosynthesis from phenylalanine; glucosinolate biosynthesis from tryptophan; glucosinolate biosynthesis from tyrosine; leinamycin biosynthesis; olivetol biosynthesis; propanethial S-oxide biosynthesis; seleno-amino acid detoxification and volatilization II